Hpn (MGI:MGI:1196620)
GO-CAM causal activity model. Organism: Mus musculus.

Annotated activities:
- Hpn acts causally upstream of or within sensory perception of sound [PMID 22912808]
- Hpn acts causally upstream of or within cholesterol homeostasis [PMID 22912808]
- Hpn acts causally upstream of or within obsolete negative regulation of alkaline phosphatase activity [PMID 22912808]
Other statements:
- Hpn (located in plasma membrane) [PMID 12744720]